Hydrolysis of nucleotide; Dephosphorylation: reactions of human microbiome metabolites

Source: MiMeDB, the Microbial Metabolites Database

Reactions (main precursor => main product)
Adenosine monophosphate => Adenosine; enzyme: 5'-nucleotidase SurE; found in 527 microbes, among them Methanosaeta thermophila, Thermofilum pendens, Hyperthermus butylicus, labreanum, marisnigri, Methanococcus maripaludis, Pyrobaculum arsenaticum, Methanobrevibacter smithii, Methanococcus vannielii, Methanoregula boonei, Caldivirga maquilingensis, Halobacterium salinarum, Thermococcus gammatolerans, Methanothermobacter thermautotrophicus, Archaeoglobus fulgidus, Methanocella arvoryzae, Methanococcoides burtonii, Haloquadratum walsbyi, Methanospirillum hungatei, Methanosphaera stadtmanae, Natronomonas pharaonis, Methanosarcina barkeri, Methanocaldococcus jannaschii, Thermococcus kodakarensis, Haloarcula marismortui, Picrophilus torridus, Methanosarcina mazei, Methanosarcina acetivorans, Methanopyrus kandleri, Pyrobaculum aerophilum, Aeropyrum pernix, Aeromonas hydrophila, Shewanella sp. ANA-3, Magnetococcus marinus, Syntrophobacter fumaroxidans, Gramella forsetii, Campylobacter fetus, Escherichia coli, Pelobacter carbinolicus, Candidatus Ruthia magnifica, Paracoccus denitrificans, Chlorobium phaeobacteroides, Yersinia enterocolitica, Azoarcus sp. BH72, Neisseria meningitidis, Shewanella sp. W3-18-1, Shewanella amazonensis, Psychromonas ingrahamii, Marinobacter nauticus, Burkholderia mallei, Desulfovibrio vulgaris, Polaromonas naphthalenivorans, Campylobacter jejuni, Verminephrobacter eiseniae, Halorhodospira halophila, Prochlorococcus marinus, Methylibium petroleiphilum, Shewanella baltica, Acinetobacter baumannii, Actinobacillus pleuropneumoniae, Burkholderia pseudomallei, Rhodobacter sphaeroides, Shewanella loihica, Herminiimonas arsenicoxydans, Desulfotomaculum reducens, Burkholderia vietnamiensis, Chlorobium phaeovibrioides, Aeromonas salmonicida, Polynucleobacter necessarius, Yersinia pestis, Stutzerimonas stutzeri, Enterobacter sp. 638, mendocina, Shewanella putrefaciens, Bradyrhizobium sp. ORS278, Candidatus Vesicomyosocius okutanii, Pelotomaculum thermopropionicum, Bradyrhizobium sp. BTAi1, Dichelobacter nodosus, Vibrio cholerae, Flavobacterium johnsoniae, Dehalococcoides sp. BAV1, Geobacter uraniireducens, Synechococcus sp. WH 7803, Synechococcus sp. RCC307, Clostridium botulinum, Legionella pneumophila, Thermotoga petrophila, Clostridium kluyveri, Haemophilus influenzae, Sphingomonas wittichii, Brucella ovis, Pseudomonas putida, Flavobacterium psychrophilum, Bacteroides vulgatus, Parabacteroides distasonis, Thermosipho melanesiensis, beijerinckii, Nitratiruptor sp. SB155-2, Sulfurovum sp. NBC37-1, Janthinobacterium sp. Marseille, Alkaliphilus metalliredigens, Sinorhizobium medicae, Pseudomonas aeruginosa, Actinobacillus succinogenes, Marinomonas sp. MWYL1, Ochrobactrum anthropi, pseudotuberculosis, Campylobacter curvus, Anaeromyxobacter sp. Fw109-5, Fervidobacterium nodosum, Parvibaculum lavamentivorans, Campylobacter hominis, Cronobacter sakazakii, Vibrio campbellii, Campylobacter concisus, Citrobacter koseri, Arcobacter butzleri, Thermotoga lettingae, Shewanella sediminis, Serratia proteamaculans, Shewanella pealeana, Azorhizobium caulinodans, Dinoroseobacter shibae, Desulfococcus oleovorans, Herpetosiphon aurantiacus, Petrotoga mobilis, Sorangium cellulosum, Bordetella petrii, burnetii, Brucella canis, Salmonella enterica, Methylobacterium extorquens, Chlamydia trachomatis, Acaryochloris marina, Brucella suis, Microcystis aeruginosa, Thermoanaerobacter sp. X514, Thermoanaerobacter pseudethanolicus, Xanthomonas campestris, Leptospira biflexa, Caulobacter sp. K31; source RHEA
Cytidine monophosphate => Adenosine; enzyme: 5'-nucleotidase SurE; found in 527 microbes, among them Methanosaeta thermophila, Thermofilum pendens, Hyperthermus butylicus, labreanum, marisnigri, Methanococcus maripaludis, Pyrobaculum arsenaticum, Methanobrevibacter smithii, Methanococcus vannielii, Methanoregula boonei, Caldivirga maquilingensis, Halobacterium salinarum, Thermococcus gammatolerans, Methanothermobacter thermautotrophicus, Archaeoglobus fulgidus, Methanocella arvoryzae, Methanococcoides burtonii, Haloquadratum walsbyi, Methanospirillum hungatei, Methanosphaera stadtmanae, Natronomonas pharaonis, Methanosarcina barkeri, Methanocaldococcus jannaschii, Thermococcus kodakarensis, Haloarcula marismortui, Picrophilus torridus, Methanosarcina mazei, Methanosarcina acetivorans, Methanopyrus kandleri, Pyrobaculum aerophilum, Aeropyrum pernix, Aeromonas hydrophila, Shewanella sp. ANA-3, Magnetococcus marinus, Syntrophobacter fumaroxidans, Gramella forsetii, Campylobacter fetus, Escherichia coli, Pelobacter carbinolicus, Candidatus Ruthia magnifica, Paracoccus denitrificans, Chlorobium phaeobacteroides, Yersinia enterocolitica, Azoarcus sp. BH72, Neisseria meningitidis, Shewanella sp. W3-18-1, Shewanella amazonensis, Psychromonas ingrahamii, Marinobacter nauticus, Burkholderia mallei, Desulfovibrio vulgaris, Polaromonas naphthalenivorans, Campylobacter jejuni, Verminephrobacter eiseniae, Halorhodospira halophila, Prochlorococcus marinus, Methylibium petroleiphilum, Shewanella baltica, Acinetobacter baumannii, Actinobacillus pleuropneumoniae, Burkholderia pseudomallei, Rhodobacter sphaeroides, Shewanella loihica, Herminiimonas arsenicoxydans, Desulfotomaculum reducens, Burkholderia vietnamiensis, Chlorobium phaeovibrioides, Aeromonas salmonicida, Polynucleobacter necessarius, Yersinia pestis, Stutzerimonas stutzeri, Enterobacter sp. 638, mendocina, Shewanella putrefaciens, Bradyrhizobium sp. ORS278, Candidatus Vesicomyosocius okutanii, Pelotomaculum thermopropionicum, Bradyrhizobium sp. BTAi1, Dichelobacter nodosus, Vibrio cholerae, Flavobacterium johnsoniae, Dehalococcoides sp. BAV1, Geobacter uraniireducens, Synechococcus sp. WH 7803, Synechococcus sp. RCC307, Clostridium botulinum, Legionella pneumophila, Thermotoga petrophila, Clostridium kluyveri, Haemophilus influenzae, Sphingomonas wittichii, Brucella ovis, Pseudomonas putida, Flavobacterium psychrophilum, Bacteroides vulgatus, Parabacteroides distasonis, Thermosipho melanesiensis, beijerinckii, Nitratiruptor sp. SB155-2, Sulfurovum sp. NBC37-1, Janthinobacterium sp. Marseille, Alkaliphilus metalliredigens, Sinorhizobium medicae, Pseudomonas aeruginosa, Actinobacillus succinogenes, Marinomonas sp. MWYL1, Ochrobactrum anthropi, pseudotuberculosis, Campylobacter curvus, Anaeromyxobacter sp. Fw109-5, Fervidobacterium nodosum, Parvibaculum lavamentivorans, Campylobacter hominis, Cronobacter sakazakii, Vibrio campbellii, Campylobacter concisus, Citrobacter koseri, Arcobacter butzleri, Thermotoga lettingae, Shewanella sediminis, Serratia proteamaculans, Shewanella pealeana, Azorhizobium caulinodans, Dinoroseobacter shibae, Desulfococcus oleovorans, Herpetosiphon aurantiacus, Petrotoga mobilis, Sorangium cellulosum, Bordetella petrii, burnetii, Brucella canis, Salmonella enterica, Methylobacterium extorquens, Chlamydia trachomatis, Acaryochloris marina, Brucella suis, Microcystis aeruginosa, Thermoanaerobacter sp. X514, Thermoanaerobacter pseudethanolicus, Xanthomonas campestris, Leptospira biflexa, Caulobacter sp. K31; source RHEA
Uridine 5'-monophosphate => Uridine; enzyme: 5'-nucleotidase SurE; found in 527 microbes, among them Methanosaeta thermophila, Thermofilum pendens, Hyperthermus butylicus, labreanum, marisnigri, Methanococcus maripaludis, Pyrobaculum arsenaticum, Methanobrevibacter smithii, Methanococcus vannielii, Methanoregula boonei, Caldivirga maquilingensis, Halobacterium salinarum, Thermococcus gammatolerans, Methanothermobacter thermautotrophicus, Archaeoglobus fulgidus, Methanocella arvoryzae, Methanococcoides burtonii, Haloquadratum walsbyi, Methanospirillum hungatei, Methanosphaera stadtmanae, Natronomonas pharaonis, Methanosarcina barkeri, Methanocaldococcus jannaschii, Thermococcus kodakarensis, Haloarcula marismortui, Picrophilus torridus, Methanosarcina mazei, Methanosarcina acetivorans, Methanopyrus kandleri, Pyrobaculum aerophilum, Aeropyrum pernix, Aeromonas hydrophila, Shewanella sp. ANA-3, Magnetococcus marinus, Syntrophobacter fumaroxidans, Gramella forsetii, Campylobacter fetus, Escherichia coli, Pelobacter carbinolicus, Candidatus Ruthia magnifica, Paracoccus denitrificans, Chlorobium phaeobacteroides, Yersinia enterocolitica, Azoarcus sp. BH72, Neisseria meningitidis, Shewanella sp. W3-18-1, Shewanella amazonensis, Psychromonas ingrahamii, Marinobacter nauticus, Burkholderia mallei, Desulfovibrio vulgaris, Polaromonas naphthalenivorans, Campylobacter jejuni, Verminephrobacter eiseniae, Halorhodospira halophila, Prochlorococcus marinus, Methylibium petroleiphilum, Shewanella baltica, Acinetobacter baumannii, Actinobacillus pleuropneumoniae, Burkholderia pseudomallei, Rhodobacter sphaeroides, Shewanella loihica, Herminiimonas arsenicoxydans, Desulfotomaculum reducens, Burkholderia vietnamiensis, Chlorobium phaeovibrioides, Aeromonas salmonicida, Polynucleobacter necessarius, Yersinia pestis, Stutzerimonas stutzeri, Enterobacter sp. 638, mendocina, Shewanella putrefaciens, Bradyrhizobium sp. ORS278, Candidatus Vesicomyosocius okutanii, Pelotomaculum thermopropionicum, Bradyrhizobium sp. BTAi1, Dichelobacter nodosus, Vibrio cholerae, Flavobacterium johnsoniae, Dehalococcoides sp. BAV1, Geobacter uraniireducens, Synechococcus sp. WH 7803, Synechococcus sp. RCC307, Clostridium botulinum, Legionella pneumophila, Thermotoga petrophila, Clostridium kluyveri, Haemophilus influenzae, Sphingomonas wittichii, Brucella ovis, Pseudomonas putida, Flavobacterium psychrophilum, Bacteroides vulgatus, Parabacteroides distasonis, Thermosipho melanesiensis, beijerinckii, Nitratiruptor sp. SB155-2, Sulfurovum sp. NBC37-1, Janthinobacterium sp. Marseille, Alkaliphilus metalliredigens, Sinorhizobium medicae, Pseudomonas aeruginosa, Actinobacillus succinogenes, Marinomonas sp. MWYL1, Ochrobactrum anthropi, pseudotuberculosis, Campylobacter curvus, Anaeromyxobacter sp. Fw109-5, Fervidobacterium nodosum, Parvibaculum lavamentivorans, Campylobacter hominis, Cronobacter sakazakii, Vibrio campbellii, Campylobacter concisus, Citrobacter koseri, Arcobacter butzleri, Thermotoga lettingae, Shewanella sediminis, Serratia proteamaculans, Shewanella pealeana, Azorhizobium caulinodans, Dinoroseobacter shibae, Desulfococcus oleovorans, Herpetosiphon aurantiacus, Petrotoga mobilis, Sorangium cellulosum, Bordetella petrii, burnetii, Brucella canis, Salmonella enterica, Methylobacterium extorquens, Chlamydia trachomatis, Acaryochloris marina, Brucella suis, Microcystis aeruginosa, Thermoanaerobacter sp. X514, Thermoanaerobacter pseudethanolicus, Xanthomonas campestris, Leptospira biflexa, Caulobacter sp. K31; source RHEA
Guanosine monophosphate => Guanosine; enzyme: 5'-nucleotidase SurE; found in 527 microbes, among them Methanosaeta thermophila, Thermofilum pendens, Hyperthermus butylicus, labreanum, marisnigri, Methanococcus maripaludis, Pyrobaculum arsenaticum, Methanobrevibacter smithii, Methanococcus vannielii, Methanoregula boonei, Caldivirga maquilingensis, Halobacterium salinarum, Thermococcus gammatolerans, Methanothermobacter thermautotrophicus, Archaeoglobus fulgidus, Methanocella arvoryzae, Methanococcoides burtonii, Haloquadratum walsbyi, Methanospirillum hungatei, Methanosphaera stadtmanae, Natronomonas pharaonis, Methanosarcina barkeri, Methanocaldococcus jannaschii, Thermococcus kodakarensis, Haloarcula marismortui, Picrophilus torridus, Methanosarcina mazei, Methanosarcina acetivorans, Methanopyrus kandleri, Pyrobaculum aerophilum, Aeropyrum pernix, Aeromonas hydrophila, Shewanella sp. ANA-3, Magnetococcus marinus, Syntrophobacter fumaroxidans, Gramella forsetii, Campylobacter fetus, Escherichia coli, Pelobacter carbinolicus, Candidatus Ruthia magnifica, Paracoccus denitrificans, Chlorobium phaeobacteroides, Yersinia enterocolitica, Azoarcus sp. BH72, Neisseria meningitidis, Shewanella sp. W3-18-1, Shewanella amazonensis, Psychromonas ingrahamii, Marinobacter nauticus, Burkholderia mallei, Desulfovibrio vulgaris, Polaromonas naphthalenivorans, Campylobacter jejuni, Verminephrobacter eiseniae, Halorhodospira halophila, Prochlorococcus marinus, Methylibium petroleiphilum, Shewanella baltica, Acinetobacter baumannii, Actinobacillus pleuropneumoniae, Burkholderia pseudomallei, Rhodobacter sphaeroides, Shewanella loihica, Herminiimonas arsenicoxydans, Desulfotomaculum reducens, Burkholderia vietnamiensis, Chlorobium phaeovibrioides, Aeromonas salmonicida, Polynucleobacter necessarius, Yersinia pestis, Stutzerimonas stutzeri, Enterobacter sp. 638, mendocina, Shewanella putrefaciens, Bradyrhizobium sp. ORS278, Candidatus Vesicomyosocius okutanii, Pelotomaculum thermopropionicum, Bradyrhizobium sp. BTAi1, Dichelobacter nodosus, Vibrio cholerae, Flavobacterium johnsoniae, Dehalococcoides sp. BAV1, Geobacter uraniireducens, Synechococcus sp. WH 7803, Synechococcus sp. RCC307, Clostridium botulinum, Legionella pneumophila, Thermotoga petrophila, Clostridium kluyveri, Haemophilus influenzae, Sphingomonas wittichii, Brucella ovis, Pseudomonas putida, Flavobacterium psychrophilum, Bacteroides vulgatus, Parabacteroides distasonis, Thermosipho melanesiensis, beijerinckii, Nitratiruptor sp. SB155-2, Sulfurovum sp. NBC37-1, Janthinobacterium sp. Marseille, Alkaliphilus metalliredigens, Sinorhizobium medicae, Pseudomonas aeruginosa, Actinobacillus succinogenes, Marinomonas sp. MWYL1, Ochrobactrum anthropi, pseudotuberculosis, Campylobacter curvus, Anaeromyxobacter sp. Fw109-5, Fervidobacterium nodosum, Parvibaculum lavamentivorans, Campylobacter hominis, Cronobacter sakazakii, Vibrio campbellii, Campylobacter concisus, Citrobacter koseri, Arcobacter butzleri, Thermotoga lettingae, Shewanella sediminis, Serratia proteamaculans, Shewanella pealeana, Azorhizobium caulinodans, Dinoroseobacter shibae, Desulfococcus oleovorans, Herpetosiphon aurantiacus, Petrotoga mobilis, Sorangium cellulosum, Bordetella petrii, burnetii, Brucella canis, Salmonella enterica, Methylobacterium extorquens, Chlamydia trachomatis, Acaryochloris marina, Brucella suis, Microcystis aeruginosa, Thermoanaerobacter sp. X514, Thermoanaerobacter pseudethanolicus, Xanthomonas campestris, Leptospira biflexa, Caulobacter sp. K31; source RHEA
Guanosine 2',3'-cyclic phosphate => Guanosine 3'-phosphate; enzyme: 2',3'-cyclic-nucleotide 2'-phosphodiesterase; found in 9 microbes, among them Bacillus subtilis, Escherichia coli, Salmonella enterica, Haemophilus influenzae, Yersinia enterocolitica, Mycobacterium tuberculosis, Deinococcus radiodurans; source RHEA
Cytidine 2',3'-cyclic phosphate => Cytidine 3'-monophosphate; enzyme: 2',3'-cyclic-nucleotide 2'-phosphodiesterase; found in 9 microbes; source RHEA
Adenosine 2',3'-cyclic phosphate => Adenosine 3'-phosphate; enzyme: 2',3'-cyclic-nucleotide 2'-phosphodiesterase; found in 9 microbes, among them Bacillus subtilis, Escherichia coli, Salmonella enterica, Haemophilus influenzae, Yersinia enterocolitica, Mycobacterium tuberculosis, Deinococcus radiodurans; source RHEA
Uridine 2',3'-cyclic monophosphate => Uridine 3'-monophosphate; enzyme: 2',3'-cyclic-nucleotide 2'-phosphodiesterase; found in 9 microbes, among them Bacillus subtilis, Escherichia coli, Salmonella enterica, Haemophilus influenzae, Yersinia enterocolitica, Mycobacterium tuberculosis, Deinococcus radiodurans; source RHEA